RHEA:38403: 1,2,3-tri-(9Z,12Z)-octadecadienoylglycerol + H2O = 1,3-di-(9Z,12Z)-octadecadienoylglycerol + (9Z,12Z)-octadecadienoate + H(+)

Left side:
- 1,2,3-tri-(9Z,12Z)-octadecadienoylglycerol [1,2,3-trilinoleoylglycerol]: CHEBI:75844; formula C57H98O6, charge 0; SMILES CCCCC/C=C\C/C=C\CCCCCCCC(=O)OCC(COC(=O)CCCCCCC/C=C\C/C=C\CCCCC)OC(=O)CCCCCCC/C=C\C/C=C\CCCCC
- H2O [water]: CHEBI:15377; formula H2O, charge 0; SMILES O
Right side:
- 1,3-di-(9Z,12Z)-octadecadienoylglycerol [1,3-dilinoleoylglycerol]: CHEBI:75850; formula C39H68O5, charge 0; SMILES CCCCC/C=C\C/C=C\CCCCCCCC(=O)OCC(O)COC(=O)CCCCCCC/C=C\C/C=C\CCCCC
- (9Z,12Z)-octadecadienoate [linoleate]: CHEBI:30245; formula C18H31O2, charge -1; SMILES CCCCC/C=C\C/C=C\CCCCCCCC(=O)[O-]
- H(+) [hydron]: CHEBI:15378; formula H, charge 1; SMILES [H+]
Reaction SMILES (left to right): CCCCC/C=C\C/C=C\CCCCCCCC(=O)OCC(COC(=O)CCCCCCC/C=C\C/C=C\CCCCC)OC(=O)CCCCCCC/C=C\C/C=C\CCCCC.[H]O[H]>>CCCCC/C=C\C/C=C\CCCCCCCC(=O)OCC(O)COC(=O)CCCCCCC/C=C\C/C=C\CCCCC.CCCCC/C=C\C/C=C\CCCCCCCC(=O)[O-].[H+]
Status: approved, chemically balanced.
Gene Ontology function: GO:0004806 triacylglycerol lipase activity
Specific form of: a triacylglycerol + H2O = a 1,3-diacylglycerol + a fatty acid + H(+) (RHEA:38495)

Enzymes curated in Swiss-Prot (4 proteins, 4 organisms):
- Mus musculus (Mouse): Pnpla2, Patatin-like phospholipase domain-containing protein 2 (Q8BJ56; physiological direction left-to-right; experimental; PMID:23066022)
- Bos taurus (Bovine): PNPLA2, Patatin-like phospholipase domain-containing protein 2 (Q2KI18; physiological direction left-to-right; by similarity)
- Homo sapiens (Human): PNPLA2, Patatin-like phospholipase domain-containing protein 2 (Q96AD5; physiological direction left-to-right; by similarity)
- Rattus norvegicus (Rat): Pnpla2, Patatin-like phospholipase domain-containing protein 2 (P0C548; physiological direction left-to-right; by similarity)

Literature: PMID:23066022
